Curated model of A. baumannii AYE (BioModels MODEL2406250007): GLYCOLATE transport
Organism: Acinetobacter baumannii AYE
1 reaction.

1. Glycolate transport via diffusion
   Glycolate [extracellular space] -> Glycolate [cytosol]